Periplasmic protein CpxP (cpxP, b4484, UniProt P0AE85)

Organism: Escherichia coli K-12 MG1655
General function: negative regulation of transcription, DNA-templated
Specific function: Aids in combating extracytoplasmic protein-mediated toxicity.

Gene Ontology
Function: identical protein binding; negative regulation of transcription, DNA-templated; periplasmic space